Target: EHHADH
Organism: Homo sapiens
Identifier: Q08426
Protein name: Peroxisomal bifunctional enzyme

Regulation collected from pathway and interaction resources:
- CREB1 (Cyclic AMP-responsive element-binding protein 1) activates EHHADH [SPIKE; PMID 20864035]
- Signalling regulators without a cited paper, each activates EHHADH: CITED2, CREBBP, EP300, MED1, NCOA1, NRIP1, PPARGC1A, RXRA, RXRB, RXRG, SRA1 [Wang]
- Signalling regulators without a cited paper, each inhibits EHHADH: JUN, PPARA, RELA, SP1, STAT5A, STAT5B [Wang]
- Transcription factors without a cited paper, each regulates transcription of EHHADH: CEBPA [ARACNe-GTEx, PAZAR, RegNetwork, TRED, DoRothEA confidence A]
- hsa-miR-486 targets the mRNA of EHHADH [miRTarBase; PMID 33430801]
- Binding partners, no direction known: ACTB [HuRI, InnateDB, IntAct; PMID 25416956, 31515488, 32296183]; ACTG1 [InnateDB, IntAct; PMID 25416956, 31515488]; DES [HuRI, IntAct; PMID 25416956, 32296183]; KCTD6 [HINT, IntAct; PMID 33961781, 25416956, 31515488]; MID1 [HuRI, IntAct; PMID 25416956, 31515488, 32296183]; TRIM27 [HuRI, IntAct; PMID 25416956, 32296183]; TRIM41 [HINT, HuRI, IntAct; PMID 33961781, 25416956, 31515488, 32296183]; TRIM63 [HINT, HuRI; PMID 18157088]; ZBTB9 [HuRI, IntAct; PMID 25416956, 32296183]

Intercellular roles and location: intracellular